Source: MetaCyc pathway diagram

Processes:
1. 2 raffinose => sucrose + lychnose
   catalysed by: lychnose synthase
2. 2 raffinose => isolychnose + sucrose
3. sucrose + galactinol => raffinose + myo-inositol
   catalysed by: raffinose synthase (inhibited by Al3+, Zn2+, Hg2+, Mn2+, Ag+); galactosyltransferase / raffinose synthase (inhibited by Ni2+, myo-inositol, 1,5-dideoxy-1,5-imino-D-galactitol)
4. myo-inositol + UDP-α-D-galactose => H+ + galactinol + UDP
   catalysed by: fagopyranosyl synthase / galactinol synthase; galactinol synthase / fagopyritol synthase (needs or is activated by Mn2+); galactinol synthase; galactinol synthase (needs or is activated by L-dithiothreitol, Mn2+)

The pathway described above is: lychnose and isolychnose biosynthesis

Identifier: PWY-6524
